Uranyl Nitrate
Mus musculus, Comparative Toxicogenomics Database, MeSH D014502

Uranyl Nitrate results in increased expression of protein:
- Anxa2, S100a6 (PMID 16316344)
- Bax (PMID 26148447)

Uranyl Nitrate results in increased expression of mRNA:
- Anxa2, S100a6 (PMID 16316344)

Uranyl Nitrate results in increased phosphorylation of protein:
- Mapk8, Mapk9 (PMID 26529667)

Uranyl Nitrate results in decreased expression of protein:
- Bcl2 (PMID 26148447)

Uranyl Nitrate results in increased activity of protein:
- Casp3 (PMID 26148447)

Uranyl Nitrate results in decreased activity of protein:
- Cat (PMID 26148447)

Interactions in context:
- [MT1 gene mutant form co-treated with MT2 gene mutant form] promotes the reaction [Uranyl Nitrate results in increased expression of BAX protein] (PMID 26148447)
- Nicotinamide Mononucleotide inhibits the reaction [[Uranyl Nitrate results in increased abundance of Uranium] which results in increased expression of BAX mRNA] (PMID 40372707)
- Nicotinamide Mononucleotide inhibits the reaction [[Uranyl Nitrate results in increased abundance of Uranium] which results in increased expression of BAX protein] (PMID 40372707)
- [Uranyl Nitrate results in increased abundance of Uranium] which results in increased expression of BAX mRNA (PMID 40372707)
- [Uranyl Nitrate results in increased abundance of Uranium] which results in increased expression of BAX protein (PMID 40372707)
- [MT1 gene mutant form co-treated with MT2 gene mutant form] promotes the reaction [Uranyl Nitrate results in decreased expression of BCL2 protein] (PMID 26148447)
- Nicotinamide Mononucleotide inhibits the reaction [[Uranyl Nitrate results in increased abundance of Uranium] which results in decreased expression of BCL2 mRNA] (PMID 40372707)
- Nicotinamide Mononucleotide inhibits the reaction [[Uranyl Nitrate results in increased abundance of Uranium] which results in decreased expression of BCL2 protein] (PMID 40372707)
- [Uranyl Nitrate results in increased abundance of Uranium] which results in decreased expression of BCL2 mRNA (PMID 40372707)
- [Uranyl Nitrate results in increased abundance of Uranium] which results in decreased expression of BCL2 protein (PMID 40372707)
- GHRL protein inhibits the reaction [Uranyl Nitrate results in increased activity of CASP3 protein] (PMID 26529667)
- [MT1 gene mutant form co-treated with MT2 gene mutant form] promotes the reaction [Uranyl Nitrate results in increased activity of CASP3 protein] (PMID 26148447)
- SB 203580 inhibits the reaction [Uranyl Nitrate results in increased activity of CASP3 protein] (PMID 26529667)
- [MT1 gene mutant form co-treated with MT2 gene mutant form] promotes the reaction [Uranyl Nitrate results in decreased activity of CAT protein] (PMID 26148447)
- GHRL protein results in decreased susceptibility to Uranyl Nitrate (PMID 26529667)
- GHRP-6, Lys(3)- inhibits the reaction [GHRL protein results in decreased susceptibility to Uranyl Nitrate] (PMID 26529667)
- Nicotinamide Mononucleotide inhibits the reaction [[Uranyl Nitrate results in increased abundance of Uranium] which results in decreased expression of HK2 mRNA] (PMID 40372707)
- [Uranyl Nitrate results in increased abundance of Uranium] which results in decreased expression of HK2 mRNA (PMID 40372707)
- [Uranyl Nitrate results in increased abundance of Uranium] which results in decreased expression of HK2 protein (PMID 40372707)
- Nicotinamide Mononucleotide inhibits the reaction [[Uranyl Nitrate results in increased abundance of Uranium] which results in decreased expression of LDHA mRNA] (PMID 40372707)
- Nicotinamide Mononucleotide inhibits the reaction [[Uranyl Nitrate results in increased abundance of Uranium] which results in decreased expression of LDHA protein] (PMID 40372707)
- [Uranyl Nitrate results in increased abundance of Uranium] which results in decreased expression of LDHA mRNA (PMID 40372707)
- [Uranyl Nitrate results in increased abundance of Uranium] which results in decreased expression of LDHA protein (PMID 40372707)
- [MT1 gene mutant form co-treated with MT2 gene mutant form] results in increased susceptibility to Uranyl Nitrate (PMID 26148447)
- Nicotinamide Mononucleotide inhibits the reaction [[Uranyl Nitrate results in increased abundance of Uranium] which results in decreased expression of PCNA mRNA] (PMID 40372707)
- Nicotinamide Mononucleotide inhibits the reaction [[Uranyl Nitrate results in increased abundance of Uranium] which results in decreased expression of PCNA protein] (PMID 40372707)
- [Uranyl Nitrate results in increased abundance of Uranium] which results in decreased expression of PCNA mRNA (PMID 40372707)
- [Uranyl Nitrate results in increased abundance of Uranium] which results in decreased expression of PCNA protein (PMID 40372707)
- Nicotinamide Mononucleotide inhibits the reaction [[Uranyl Nitrate results in increased abundance of Uranium] which results in decreased expression of PKM mRNA] (PMID 40372707)
- Nicotinamide Mononucleotide inhibits the reaction [[Uranyl Nitrate results in increased abundance of Uranium] which results in decreased expression of PKM protein] (PMID 40372707)
- [Uranyl Nitrate results in increased abundance of Uranium] which results in decreased expression of PKM mRNA (PMID 40372707)
- [Uranyl Nitrate results in increased abundance of Uranium] which results in decreased expression of PKM protein (PMID 40372707)
- Nicotinamide Mononucleotide inhibits the reaction [[Uranyl Nitrate results in increased abundance of Uranium] which results in decreased expression of SOX9 mRNA] (PMID 40372707)
- Nicotinamide Mononucleotide inhibits the reaction [[Uranyl Nitrate results in increased abundance of Uranium] which results in decreased expression of SOX9 protein] (PMID 40372707)
- [Uranyl Nitrate results in increased abundance of Uranium] which results in decreased expression of SOX9 mRNA (PMID 40372707)
- [Uranyl Nitrate results in increased abundance of Uranium] which results in decreased expression of SOX9 protein (PMID 40372707)
- Nicotinamide Mononucleotide inhibits the reaction [[Uranyl Nitrate results in increased abundance of Uranium] which results in decreased expression of WT1 mRNA] (PMID 40372707)
- Nicotinamide Mononucleotide inhibits the reaction [[Uranyl Nitrate results in increased abundance of Uranium] which results in decreased expression of WT1 protein] (PMID 40372707)
- [Uranyl Nitrate results in increased abundance of Uranium] which results in decreased expression of WT1 mRNA (PMID 40372707)
- [Uranyl Nitrate results in increased abundance of Uranium] which results in decreased expression of WT1 protein (PMID 40372707)

Effects on cell and tissue processes:
- Nicotinamide Mononucleotide inhibits the reaction [[Uranyl Nitrate results in increased abundance of Uranium] which results in decreased epididymis development], in Epididymis (PMID 40372707)
- [Uranyl Nitrate results in increased abundance of Uranium] which results in decreased epididymis development, in Epididymis (PMID 40372707)
- Nicotinamide Mononucleotide inhibits the reaction [[Uranyl Nitrate results in increased abundance of Uranium] which results in decreased flagellated sperm motility], in Seminiferous Tubules, Semen, Spermatozoa (PMID 40372707)
- [Uranyl Nitrate results in increased abundance of Uranium] which results in decreased flagellated sperm motility, in Seminiferous Tubules, Semen, Spermatozoa (PMID 40372707)
- GHRL protein inhibits the reaction [Uranyl Nitrate results in increased glutathione metabolic process], in Osteoblasts, Cell Line (PMID 26529667)
- GHRL protein inhibits the reaction [[Uranyl Nitrate results in increased glutathione metabolic process] which results in decreased abundance of Glutathione], in Osteoblasts, Cell Line (PMID 26529667)
- Uranyl Nitrate results in increased glutathione metabolic process, in Osteoblasts, Cell Line (PMID 26529667)
- [Uranyl Nitrate results in increased glutathione metabolic process] which results in decreased abundance of Glutathione, in Osteoblasts, Cell Line (PMID 26529667)
- GHRL protein inhibits the reaction [Uranyl Nitrate results in increased lipid oxidation], in Osteoblasts, Cell Line (PMID 26529667)
- GHRL protein inhibits the reaction [[Uranyl Nitrate results in increased lipid oxidation] which results in increased abundance of Malondialdehyde], in Osteoblasts, Cell Line (PMID 26529667)
- [MT1 gene mutant form co-treated with MT2 gene mutant form] promotes the reaction [Uranyl Nitrate results in increased lipid oxidation], in Kidney (PMID 26148447)
- [MT1 gene mutant form co-treated with MT2 gene mutant form] promotes the reaction [[Uranyl Nitrate results in increased lipid oxidation] which results in increased abundance of Malondialdehyde], in Kidney (PMID 26148447)
- Uranyl Nitrate results in increased lipid oxidation, in Osteoblasts, Cell Line (PMID 26529667)
- Uranyl Nitrate results in increased lipid oxidation, in Kidney (PMID 26148447)
- [Uranyl Nitrate results in increased lipid oxidation] which results in increased abundance of Malondialdehyde, in Osteoblasts, Cell Line (PMID 26529667)
- [Uranyl Nitrate results in increased lipid oxidation] which results in increased abundance of Malondialdehyde, in Kidney (PMID 26148447)
- GHRP-6, Lys(3)- inhibits the reaction [GHRL protein inhibits the reaction [Uranyl Nitrate results in increased positive regulation of apoptotic process]], in Osteoblasts, Cell Line (PMID 26529667)
- [MT1 gene mutant form co-treated with MT2 gene mutant form] promotes the reaction [Uranyl Nitrate results in increased positive regulation of apoptotic process], in Kidney (PMID 26148447)
- SB 203580 inhibits the reaction [Uranyl Nitrate results in increased positive regulation of apoptotic process], in Osteoblasts, Cell Line (PMID 26529667)
- Uranyl Nitrate results in increased positive regulation of apoptotic process, in Kidney (PMID 26148447)
- GHRL protein inhibits the reaction [Uranyl Nitrate results in decreased positive regulation of mitochondrial membrane potential], in Osteoblasts, Cell Line (PMID 26529667)
- SB 203580 inhibits the reaction [Uranyl Nitrate results in decreased positive regulation of mitochondrial membrane potential], in Osteoblasts, Cell Line (PMID 26529667)
- Uranyl Nitrate results in decreased positive regulation of mitochondrial membrane potential, in Osteoblasts, Cell Line (PMID 26529667)
- Acetylcysteine inhibits the reaction [Uranyl Nitrate results in increased positive regulation of p38MAPK cascade], in Osteoblasts, Cell Line (PMID 26529667)
- GHRL protein inhibits the reaction [Uranyl Nitrate results in increased positive regulation of p38MAPK cascade], in Osteoblasts, Cell Line (PMID 26529667)
- GHRP-6, Lys(3)- inhibits the reaction [GHRL protein inhibits the reaction [Uranyl Nitrate results in increased positive regulation of p38MAPK cascade]], in Osteoblasts, Cell Line (PMID 26529667)
- Uranyl Nitrate results in increased positive regulation of p38MAPK cascade, in Osteoblasts, Cell Line (PMID 26529667)
- Acetylcysteine inhibits the reaction [Uranyl Nitrate results in increased positive regulation of reactive oxygen species biosynthetic process], in Osteoblasts, Cell Line (PMID 26529667)
- GHRL protein inhibits the reaction [Uranyl Nitrate results in increased positive regulation of reactive oxygen species biosynthetic process], in Osteoblasts, Cell Line (PMID 26529667)
- GHRP-6, Lys(3)- inhibits the reaction [GHRL protein inhibits the reaction [Uranyl Nitrate results in increased positive regulation of reactive oxygen species biosynthetic process]], in Osteoblasts, Cell Line (PMID 26529667)
- [MT1 gene mutant form co-treated with MT2 gene mutant form] promotes the reaction [Uranyl Nitrate results in increased positive regulation of reactive oxygen species biosynthetic process], in Kidney (PMID 26148447)
- Uranyl Nitrate results in increased positive regulation of reactive oxygen species biosynthetic process, in Osteoblasts, Cell Line (PMID 26529667)
- Uranyl Nitrate results in increased positive regulation of reactive oxygen species biosynthetic process, in Kidney (PMID 26148447)
- GHRL protein inhibits the reaction [Uranyl Nitrate results in increased positive regulation of release of cytochrome c from mitochondria], in Osteoblasts, Cell Line (PMID 26529667)
- Uranyl Nitrate results in increased positive regulation of release of cytochrome c from mitochondria, in Osteoblasts, Cell Line (PMID 26529667)
- [MT1 gene mutant form co-treated with MT2 gene mutant form] promotes the reaction [Uranyl Nitrate results in decreased positive regulation of superoxide dismutase activity], in Kidney (PMID 26148447)
- Uranyl Nitrate results in decreased positive regulation of superoxide dismutase activity, in Kidney (PMID 26148447)
- Nicotinamide Mononucleotide inhibits the reaction [[Uranyl Nitrate results in increased abundance of Uranium] which results in decreased seminiferous tubule development], in Seminiferous Tubules (PMID 40372707)
- [Uranyl Nitrate results in increased abundance of Uranium] which results in decreased seminiferous tubule development, in Seminiferous Tubules (PMID 40372707)
- Nicotinamide Mononucleotide inhibits the reaction [[Uranyl Nitrate results in increased abundance of Uranium] which results in decreased Sertoli cell development], in Sertoli Cells (PMID 40372707)
- [Uranyl Nitrate results in increased abundance of Uranium] which results in decreased Sertoli cell development, in Sertoli Cells (PMID 40372707)
- Nicotinamide Mononucleotide inhibits the reaction [[Uranyl Nitrate results in increased abundance of Uranium] which results in decreased spermatogenesis], in Seminiferous Tubules, Semen, Spermatozoa (PMID 40372707)
- [Uranyl Nitrate results in increased abundance of Uranium] which results in decreased spermatogenesis, in Seminiferous Tubules, Semen, Spermatozoa (PMID 40372707)
- Nicotinamide Mononucleotide inhibits the reaction [[[Uranyl Nitrate results in increased abundance of Uranium] which results in decreased testosterone secretion] which results in decreased secretion of Testosterone], in Serum (PMID 40372707)
- [[Uranyl Nitrate results in increased abundance of Uranium] which results in decreased testosterone secretion] which results in decreased secretion of Testosterone, in Serum (PMID 40372707)
